DAP2 (SGD:S000001070)
Organism: Saccharomyces cerevisiae S288C
Type: Gene Ontology causal activity model

Annotated activities:
- DAP2 has dipeptidyl-peptidase activity [PMID 2647766]
- DAP2 acts in protein processing [PMID 3305478]
Other statements:
- DAP2 (located in fungal-type vacuole membrane) [PMID 2647766]